ptpn11b (ZFIN:ZDB-GENE-040426-1158)
Organism: Danio rerio
Type: Gene Ontology causal activity model

Annotated activities:
- ptpn11b acts causally upstream of or within embryonic viscerocranium morphogenesis [PMID 24736444]
- ptpn11b has phosphatase activity [PMID 24736444]